# CscR regulon

Organism: Proteus mirabilis HI4320
Source: RegPrecise 3
Regulator type: Transcription factor
Regulation mode: repressor
Size: 2 genes in 2 operons
Method: comparative genomics reconstruction; positions are relative to the first gene's start codon

Regulated operons:
- cscA. Sites: TCCTGATAACGTTAACATAA at -133 (score 4.9); AAATGTTATCGCTAATAAGG at -65 (score 4.6). Genes: cscA (PMI2190): Sucrose-6-phosphate hydrolase (EC 3.2.1.26).
- cscB. Sites: ATATGTTAACGTTAACTTTA at -116 (score 6.4); TAGAGTTAACGTTAACATTC at -53 (score 5.9). Genes: cscB (PMI0850): Sucrose permease, major facilitator superfamily.

Biological process: Sucrose utilization
Effector: Sucrose
Regulator family: LacI
Regulator locus tag: PMI2191
Regulog: CscR - Enterobacteriales
